Intersecting pathways of APP processing and HIV-1 Gag trafficking in microglia
Turning defense into damage: HIV-driven amyloidogenesis and neurotoxicity. Feng Gu, et al. mBio. 2026 May;17(5). PMC13170163, F1

Intersecting pathways of APP processing and HIV-1 Gag trafficking in microglia. (A) Following synthesis in the endoplasmic reticulum, APP is transported to plasma membrane, where it undergoes non-amyloidogenic processing. In this pathway, α-secretase cleaves APP to release N-terminal soluble APPα (sAPPα) and generate plasma membrane-bound C-terminal fragment C83. C83 is subsequently cleaved by γ-secretase to produce extracellular P3 peptides and APP intracellular domain (AICD). APP that is not processed at the plasma membrane is rapidly internalized and transported to late endosomes, where MVBs form. Within this compartment, APP is processed by the amyloidogenic pathway: β-secretase cleaves APP to generate luminal N-terminal soluble APPβ (sAPPβ) and the membrane-tethered C99 fragment, which is further processed by γ-secretase to produce luminal Aβ and AICD released into the cytosol. Upon cellular activation, integrated HIV-1 provirus is expressed, and the viral structural polyprotein, Gag, is synthesized and trafficked to MVBs for assembly. Premature viral particles are released into the lumen of MVBs. (B) HIV-1 Gag is a 55-kDa polyprotein composed of matrix (MA), capsid (CA), spacer peptide 1 (SP1), nucleocapsid (NC), spacer peptide 2 (SP2), and p6 domain. The N-terminal glycine of the MA domain is covalently modified with a myristoyl (Myr) group, catalyzed by the host enzyme N-myristoyltransferase. This N-myristoylation is essential for targeting Gag to the plasma membrane or MVB membrane. This figure was created with BioRender.com

Candidate Homo sapiens genes, from OCR of the figure and alias matching: APP, SP1, SP2
